Pathway: NAD(+) biosynthesis
Organism: Streptococcus pneumoniae (strain P1031)

Class: Cofactor biosynthesis

Sub-pathway: NAD(+) from deamido-NAD(+) (ammonia route)
Step 1 of 1: NH(3)-dependent NAD(+) synthetase, gene nadE (SPP_1438), UniProt C1CLC7, EC 6.3.1.5
  deamido-NAD(+) + NH4(+) + ATP = AMP + diphosphate + NAD(+) + H(+) [RHEA:21188]
  Evidence for the pathway: by sequence model
